A KEGG ortholog group

## Functional classification
KEGG Orthology (KO) > Brite Hierarchies > Protein families: signaling and cellular processes > Transporters
KEGG Orthology (KO) > Brite Hierarchies > Protein families: signaling and cellular processes > Secretion system
Transporters > Other transporters > Pores ion channels
Secretion system > Type I secretion system > Adhesin protein transporter

This ortholog is outer membrane protein, adhesin transport system.
KEGG ortholog K12543
Symbol: lapE

## Genes in model organisms
Pseudomonas aeruginosa PAO1: PA1875

## Cross-references
COG: COG1538
TC: 1.B.17 3.A.1.109

## References
Hinsa SM et al. Transition from reversible to irreversible attachment during biofilm formation by Pseudomonas fluorescens WCS365 requires an ABC transporter and a large secreted protein. Mol Microbiol 49:905-18 (2003) doi:10.1046/j.1365-2958.2003.03615.x
Zhang L and Mah TF. Involvement of a novel efflux system in biofilm-specific resistance to antibiotics. J Bacteriol 190:4447-52 (2008) doi:10.1128/JB.01655-07
